Reaction: (2E)-geranyl phosphate (MNXM731876) + H2O (WATER) = (2E)-geraniol (MNXM740315) + phosphate (MNXM9)
Mass and charge balanced.
Compounds:
- (2E)-geranyl phosphate (MNXM731876; chebi:88107), C10H17O4P, charge -2, SMILES CC(C)=CCC/C(C)=C/COP(=O)([O-])[O-]
- H2O (WATER; mnx:WATER), H2O, charge 0, SMILES [H]O[H]
- (2E)-geraniol (MNXM740315; chebi:17447), C10H18O, charge 0, SMILES CC(C)=CCC/C(C)=C/CO
- phosphate (MNXM9; chebi:43474), HO4P, charge -2, SMILES [H]OP(=O)([O-])[O-]

The same reaction in each source database:
- KEGG: Geranyl phosphate + H2O <=> Geraniol + Orthophosphate
- MetaCyc: geranyl monophosphate + H2O => geraniol + phosphate
- Rhea: (2E)-geranyl phosphate + H2O = (2E)-geraniol + phosphate
- ModelSEED: H2O + (E)-geranyl phosphate = Phosphate + Geraniol

Names: geranyl-phosphate phosphohydrolase
EC numbers: 3.1.3
Source identifiers: KEGG R11552, MetaCyc RXN-17102, Rhea 68020, ModelSEED rxn43556
MetaNetX MNXR114845
